ECSCR (Homo sapiens): relations recorded in Comparative Toxicogenomics Database
Pathway Commons computed the links between genes from records about chemicals. Many just mean that two genes share a chemical or a treatment in the cited papers.

ECSCR has its expression controlled by BMP4 [PMID 34480604]; EGF [PMID 34480604]; FGF1 [PMID 34480604]; FGF2 [PMID 34480604]; FGF9 [PMID 34480604]; HGF [PMID 34480604]; INHBA [PMID 34480604]; WNT3A [PMID 34480604].
ECSCR is affected by 4,4'-sulfonyldiphenol [PMID 33476716]; Arsenic Trioxide [PMID 26705709]; CHIR 99021 [PMID 34480604]; L-ascorbic acid [PMID 34480604]; L-ascorbic acid 2-phosphate [PMID 34480604]; XAV939 [PMID 34480604]; arotinoid acid [PMID 34480604]; benzo[a]pyrene [PMID 27901495]; cadmium atom [PMID 35301059]; copper(II) sulfate [PMID 19549813]; cortisol [PMID 34480604]; doxorubicin [PMID 29803840]; paracetamol [PMID 21420995, 33387578]; triadimefon [PMID 26705709]; valproic acid [PMID 25979313, 28001369].